MNXR163773: sterol,reduced ferredoxin:oxygen oxidoreductase (14-methyl cleaving)

Reaction: 6 a reduced ferredoxin [iron-sulfur] cluster + 5 H(+) + 3 O2 + 14alpha-Methylsteroid = 6 an oxidized ferredoxin [iron-sulfur] cluster + formate + Delta14-Steroid + 4 H2O
Mass and charge balanced.
Compounds:
- a reduced ferredoxin [iron-sulfur] cluster (MNXM169; metacycM:Reduced-ferredoxins), Fe2S2*8, charge 1, SMILES [*][*][Fe+2]1([*][*])[S-2][Fe+3]([*][*])([*][*])[S-2]1
- H(+) (MNXM1; mnx:PROTON), H, charge 1, SMILES [H+]
- O2 (MNXM735438; chebi:15379), O2, charge 0, SMILES O=O
- 14alpha-Methylsteroid (MNXM814700; keggC:C21918), C20H34, charge 0, SMILES CC12CCCCC1CCC1C2CCC2(C)CCC[C@@]12C
- an oxidized ferredoxin [iron-sulfur] cluster (MNXM178; metacycM:Oxidized-ferredoxins), Fe2S2*8, charge 2, SMILES [*][*][Fe+3]1([*][*])[S-2][Fe+3]([*][*])([*][*])[S-2]1
- formate (MNXM39; chebi:15740), CHO2, charge -1, SMILES [H]C(=O)[O-]
- Delta14-Steroid (MNXM814701; keggC:C21919), C19H30, charge 0, SMILES CC12CCC=C1C1CCC3CCCCC3(C)C1CC2
- H2O (WATER; mnx:WATER), H2O, charge 0, SMILES [H]O[H]
EC numbers: 1.14.15.36 (sterol 14alpha-demethylase (ferredoxin))

The same reaction in each source database:
- KEGG R12317 (sterol,reduced ferredoxin:oxygen oxidoreductase (14-methyl cleaving)): 14alpha-Methylsteroid + 6 Reduced ferredoxin + 6 H+ + 3 Oxygen <=> Delta14-Steroid + Formate + 6 Oxidized ferredoxin + 4 H2O
